Type: small molecule
Organism: Homo sapiens

Curated causal relations that act on it:
1. GFPT1 (Glutamine--fructose-6-phosphate aminotransferase [isomerizing] 1) up-regulates the quantity of [this small molecule] by chemical modification.
  Evidence (PMID 21310273; Homo sapiens): GFPT1 catalyzes the transfer of an amino group from glutamine onto fructose-6-phosphate, yielding glucosamine-6-phosphate (GlcN-6-P) and glutamate. This transamidase reaction has been identified as the first and rate-limiting step of the hexosamine biosynthesis pathway, which is the obligatory source of essential amino sugars for the synthesis of glycoproteins, glycolipids, and proteoglycans
2. D-fructofuranose 6-phosphate(2-) (small molecule) up-regulates the quantity of [this small molecule] as its precursor.
  Evidence (PMID 21310273; Homo sapiens): GFPT1 catalyzes the transfer of an amino group from glutamine onto fructose-6-phosphate, yielding glucosamine-6-phosphate (GlcN-6-P) and glutamate. This transamidase reaction has been identified as the first and rate-limiting step of the hexosamine biosynthesis pathway, which is the obligatory source of essential amino sugars for the synthesis of glycoproteins, glycolipids, and proteoglycans
3. L-glutamine zwitterion (small molecule) up-regulates the quantity of [this small molecule] as its precursor.
  Evidence (PMID 21310273; Homo sapiens): GFPT1 catalyzes the transfer of an amino group from glutamine onto fructose-6-phosphate, yielding glucosamine-6-phosphate (GlcN-6-P) and glutamate. This transamidase reaction has been identified as the first and rate-limiting step of the hexosamine biosynthesis pathway, which is the obligatory source of essential amino sugars for the synthesis of glycoproteins, glycolipids, and proteoglycans

Regulated entity: 2-ammonio-2-deoxy-D-glucopyranose 6-phosphate(1-)
Identifier: CHEBI:58725